iAF987: Tyrosine, Tryptophan, and Phenylalanine Metabolism
Organism: Geobacter metallireducens GS-15
3 reactions and 8 genes.

1. Indolepyruvate ferredoxin oxidoreductase (phenylpyvurate) (IOR2b)
   CoA + Ferredoxin (oxidized form 4:2) + Phenylpyruvate <=> CO2 + Ferredoxin (reduced form 4:2) + H+ + Phenylacetyl-CoA  (cytosol)
   Genes: (iorB-1 [Gmet_1826] and iorA-1 [Gmet_1827]) or (iorA-2 [Gmet_0948] and iorB-2 [Gmet_0949]) or (vorA [Gmet_1307] and vorB [Gmet_1308] and vorC [Gmet_1309] and vorD [Gmet_1306])

2. Indolepyruvate ferredoxin oxidoreductase (hydroxyphenylpyvurate) (IOR3b)
   3-(4-Hydroxyphenyl)pyruvate + CoA + Ferredoxin (oxidized form 4:2) <=> CO2 + Ferredoxin (reduced form 4:2) + H+ + 4 Hydroxyphenylacetyl CoA C29H42N7O18P3S  (cytosol)
   Genes: (iorB-1 [Gmet_1826] and iorA-1 [Gmet_1827]) or (iorA-2 [Gmet_0948] and iorB-2 [Gmet_0949]) or (vorA [Gmet_1307] and vorB [Gmet_1308] and vorC [Gmet_1309] and vorD [Gmet_1306])

3. Indolepyruvate ferredoxin oxidoreductase (IORb)
   CoA + Ferredoxin (oxidized form 4:2) + Indolepyruvate <=> CO2 + Ferredoxin (reduced form 4:2) + H+ + S-2-(indol-3-yl)acetyl-CoA  (cytosol)
   Genes: (iorB-1 [Gmet_1826] and iorA-1 [Gmet_1827]) or (iorA-2 [Gmet_0948] and iorB-2 [Gmet_0949]) or (vorA [Gmet_1307] and vorB [Gmet_1308] and vorC [Gmet_1309] and vorD [Gmet_1306])

Genes: iorB-1, iorA-1, iorA-2, iorB-2, vorA, vorB, vorC, vorD